A KEGG ortholog group

Pathways:
  Cell adhesion molecules (map04514)
  Hematopoietic cell lineage (map04640)
  B cell receptor signaling pathway (map04662)

Functional classification:
  KEGG Orthology (KO) > Brite Hierarchies > Protein families: signaling and cellular processes > Cell adhesion molecules
  KEGG Orthology (KO) > Brite Hierarchies > Protein families: signaling and cellular processes > CD molecules
  KEGG Orthology (KO) > Brite Hierarchies > Protein families: signaling and cellular processes > Lectins
  Cell adhesion molecules > Immunoglobulin superfamily > SIGLEC family
  CD molecules > Proteins
  Lectins > I-type lectins (Siglecs)

Name of this ortholog: CD22 antigen
KEGG ortholog K06467
Symbol: CD22, SIGLEC2

Genes in model organisms:
  Homo sapiens (human): CD22
  Mus musculus (house mouse): Cd22
  Rattus norvegicus (rat): Cd22
  Danio rerio (zebrafish): 101883960, si:dkey-24p1.1

References:
  Tedder TF et al. CD22, a B lymphocyte-specific adhesion molecule that regulates antigen receptor signaling. Annu Rev Immunol 15:481-504 (1997) PMID:9143697
